Pathway figure: MiRNA-Mediated Regulation of Ferroptosis in Intracerebral Hemorrhage
Paper: miRNA-Mediated Regulation of Ferroptosis in Neurological Disorders: Mechanisms and Therapeutic Implications. Chenyu Wang, et al. Int J Mol Sci. 2026 May;27(9). PMC13163336, F2
Candidate Homo sapiens genes, from OCR of the figure and alias matching: GPX4, SLC7A11, SOX10, ACSL4

Caption: Mechanisms of miRNA-Mediated Regulation of Ferroptosis in Intracerebral Hemorrhage. Adipose-derived stem cell (ADSC)-derived exosomal miR-19b-3p downregulates iron regulatory protein 2 (IRP2), thereby reducing iron accumulation and oxidative stress. In contrast, miR-124 suppresses ferroportin (FPN), contributing to intracellular iron retention and ferroptosis-associated injury. Exosomal miR-25-3p attenuates ferroptotic injury through the p53/solute carrier family 7 member 11 (SLC7A11)/glutathione peroxidase 4 (GPX4) axis. In addition, SRY-box transcription factor 10 (SOX10)-induced miR-29a-3p inhibits acyl-CoA synthetase long-chain family member 4 (ACSL4), reduces lipid peroxidation, and mitigates ferroptotic damage. Collectively, these pathways highlight the importance of iron handling, redox homeostasis, and lipid peroxidation in miRNA-mediated regulation of ferroptosis after intracerebral hemorrhage. Arrows indicate positive regulation or increase, whereas blunt-ended lines indicate inhibition or decrease. Created in BioRender. Wang, C. (2026) https://BioRender.com/kvlgqwh, accessed on 25 April 2026
